Shc4 (MGI:MGI:2655364)
Organism: Mus musculus
Type: Gene Ontology causal activity model

Annotated activities:
- Shc4 acts causally upstream of or within apoptotic process [mutant phenotype: PMID 22948967]
- Shc4 acts causally upstream of or within positive regulation of cell population proliferation [mutant phenotype: PMID 22948967]
- Shc4 acts causally upstream of or within stem cell differentiation [mutant phenotype: PMID 22948967]
- Shc4 acts causally upstream of or within regulation of gene expression [mutant phenotype: PMID 22948967]
- Shc4 has protein domain specific binding; input Musk [physical interaction: PMID 17452444]
- Shc4 has receptor tyrosine kinase binding; input Musk [physical interaction: PMID 17452444]